# (3Z,6Z,9Z)-3,6,9-Dodecatrien-1-ol
KEGG compound C08375
Also called: (Z,Z,Z)-3,6,9-Dodecatrien-1-ol

Properties:
  Formula: C12H20O
  Exact mass: 180.1514
  Mol weight: 180.29

Classification:
  Lipids > FA  Fatty acyls > FA05 Fatty alcohols

Cross-references:
  CAS: 81345-02-0
  PubChem: 10571
  ChEBI: 28627
  LIPIDMAPS: LMFA05000097
  KNApSAcK: C00001249
  J-GLOBAL: J905.322K
